Category: CDC like kinases
Organism: Homo sapiens
Source: HGNC, mainclass

Members (4):
- CLK1, CLK2, CLK3, CLK4